Sphingomyelin (d14:0)

SwissLipids class SLM:000399799.
Abbreviation: SM(d14:0)
Synonyms: N-acyltetradecasphinganine-1-phosphocholine
Parent class: Sphingomyelin
Formula: C20H42N2O6PR
SMILES: CCCCCCCCCCC[C@@H](O)[C@H](COP([O-])(=O)OCC[N+](C)(C)C)NC([*])=O
ChEBI: CHEBI:82889
Lipid structures in the class: 85